The biosynthetic pathway of mycolic acids
Targeting the Formation of the Cell Wall Core of M. tuberculosis. Clifton E. Barry, et al. Infect Disord Drug Targets. ;7(2):182-202. PMC4747060, F5

The biosynthetic pathway of mycolic acids. At the top of the figure the formation of activated C26-CoA is shown, which is one half of the condensation shown at the bottom of the figure. The remainder of the figure is concerned with the formation of the meromycolates. The pathway for the formation of the double bonds in the meromycolates remains unclear and two possibilities are shown. One of these requires isomerization of the normal cis double bond to trans, and the other the use of desaturase enzymes. These two possibilities are shown using dotted lines.
